# [Wnt]-L-serine
KEGG compound C21172

[Properties]
- Formula: C4H6N2O3R2

[Reactions]
- Palmitoleoyl-CoA + [Wnt]-L-serine <=> CoA + [Wnt]-O-(9Z)-hexadec-9-enoyl-L-serine (R11201, EC 2.3.1.250)
- [Wnt]-O-(9Z)-hexadec-9-enoyl-L-serine + H2O <=> [Wnt]-L-serine + (9Z)-Hexadecenoic acid (R11202, EC 3.1.1.98)

[Cross-references]
- PubChem: 313369432
